Organism: Homo sapiens
Assembly: Heteroheptamer

Components:
ARPC2 (Actin-related protein 2/3 complex subunit 2, UniProt O15144), 1 copy
ARPC3 (Actin-related protein 2/3 complex subunit 3, UniProt O15145), 1 copy
ARPC4 (Actin-related protein 2/3 complex subunit 4, UniProt P59998), 1 copy
ACTR3 (Actin-related protein 3, UniProt P61158), 1 copy
ACTR2 (Actin-related protein 2, UniProt P61160), 1 copy
ARPC1A (Actin-related protein 2/3 complex subunit 1A, UniProt Q92747), 1 copy
ARPC5L (Actin-related protein 2/3 complex subunit 5-like protein, UniProt Q9BPX5), 1 copy

Evidence: physical interaction evidence used in manual assertion (ECO:0000353); intact:EBI-16187636
References: PMID 26655834, PMID 32661131

Complex: Actin-related protein 2/3 complex, ARPC1A-ACTR3-ARPC5L variant
Complex Portal accession: CPX-2592

Assembles branched actin networks capable of generating protrusive force and resisting mechanical deformation by stimulating new filament growth from the side of existing actin filaments associated with regions of the plasma membrane. Purified Arp2/3 complex is inactive but stimulates rapid actin polymerization in the presence of activator proteins, the most potent type being the VCA (Verprolin, cofilin, acidic) domain-containing Wiskott-Aldrich syndrome protein (WASP) family members. The Arp2/3 complex appears to bind VCA and an existing actin filament in a cooperative manner. Upon activation, ACTR2 and ACTR3 move into the side-by-side arrangement of consecutive actin subunits along the short pitch helical axis of an actin filament, mimicking a filamentous actin dimer and creating a template for new filament assembly. The process appears to be ATP-dependent.

Properties: The ARPC1A/B and ARPC5/5L isoforms differentially affect the actin nucleating properties of the Arp2/3 complex and the stability of the branched filament networks generated by it. Complexes containing ARPC1B and ARPC5L are significantly better at promoting actin assembly than those with ARPC1A and ARPC5 and the resulting networks are disassembled more slowly. This may be due looser, less structured N-terminal region of ARPC5L which may effect ATP binding.

Gene Ontology: actin binding (GO:0003779); ATP binding (GO:0005524); Arp2/3 protein complex (GO:0005885); Arp2/3 complex-mediated actin nucleation (GO:0034314); actin cytoskeleton (GO:0015629)